Relations of Homo sapiens ZNF638 in PhosphoSitePlus, through Pathway Commons

ZNF638 has its phosphorylation controlled by CHEK1 [PMID 21851590].